MNXR195935: 4-hydroxycinnamoyl-CoA:cyanidin 3,5-O-diglucoside 6''-O-acyltransferase

Reaction: (E)-4-coumaroyl-CoA + cyanidin 3,5-di-O-beta-D-glucoside + H(+) = Cyanidin 3-O-(6-O-para-coumaroyl)glucoside-5-O-glucoside + CoA
Mass and charge balanced.
Compounds:
- (E)-4-coumaroyl-CoA (MNXM1363816; chebi:85008), C30H38N7O18P3S, charge -4, SMILES CC(C)(COP(=O)([O-])OP(=O)([O-])OC[C@H]1O[C@@H](N2C=NC3=C2N=CN=C3N)[C@H](O)[C@@H]1OP(=O)([O-])[O-])[C@@H](O)C(=O)NCCC(=O)NCCSC(=O)/C=C/C1=CC=C(O)C=C1
- cyanidin 3,5-di-O-beta-D-glucoside (MNXM1371151; chebi:71511), C27H30O16, charge 0, SMILES [O-]C1=CC2=[O+]C(C3=CC(O)=C(O)C=C3)=C(O[C@@H]3O[C@H](CO)[C@@H](O)[C@H](O)[C@H]3O)C=C2C(O[C@@H]2O[C@H](CO)[C@@H](O)[C@H](O)[C@H]2O)=C1
- H(+) (MNXM1; mnx:PROTON), H, charge 1, SMILES [H+]
- Cyanidin 3-O-(6-O-para-coumaroyl)glucoside-5-O-glucoside (MNXM1369264; chebi:29561), C36H37O18, charge 1, SMILES O=C(/C=C/C1=CC=C(O)C=C1)OC[C@H]1O[C@@H](OC2=CC3=C(O[C@@H]4O[C@H](CO)[C@@H](O)[C@H](O)[C@H]4O)C=C(O)C=C3[O+]=C2C2=CC=C(O)C(O)=C2)[C@H](O)[C@@H](O)[C@@H]1O
- CoA (MNXM727276; chebi:57287), C21H32N7O16P3S, charge -4, SMILES CC(C)(COP(=O)([O-])OP(=O)([O-])OC[C@H]1O[C@@H](N2C=NC3=C2N=CN=C3N)[C@H](O)[C@@H]1OP(=O)([O-])[O-])[C@@H](O)C(=O)NCCC(=O)NCCS
EC numbers: 2.3.1; 2.3.1.215 (anthocyanidin 3-O-glucoside 6''-O-acyltransferase)

The same reaction in each source database:
- KEGG R06545 (4-hydroxycinnamoyl-CoA:cyanidin 3,5-O-diglucoside 6''-O-acyltransferase): Cyanidin 3,5-O-diglucoside + p-Coumaroyl-CoA <=> Cyanidin 3-O-(6-O-p-coumaroyl)glucoside-5-O-glucoside + CoA
- MetaCyc RXN-8170: (E)-4-coumaroyl-CoA + cyanidin 3,5-di-O-beta-D-glucoside => shisonin + coenzyme A
